Reaction: dihydrostreptomycin 3'alpha,6-bisphosphate (MNXM1371757) + H(+) (MNXM1) + ADP (MNXM40333) = dihydrostreptomycin 6-phosphate (MNXM2517) + ATP (MNXM3)
Mass and charge balanced.
Compounds:
- dihydrostreptomycin 3'alpha,6-bisphosphate (MNXM1371757; chebi:58259), C21H42N7O18P2, charge -1, SMILES C[NH2+][C@@H]1[C@H](O[C@H]2[C@H](O[C@H]3[C@H](O)[C@@H](OP(=O)([O-])[O-])[C@H](NC(N)=[NH2+])[C@@H](O)[C@@H]3NC(N)=[NH2+])O[C@@H](C)[C@]2(O)COP(=O)([O-])[O-])O[C@@H](CO)[C@H](O)[C@H]1O
- H(+) (MNXM1; mnx:PROTON), H, charge 1, SMILES [H+]
- ADP (MNXM40333; chebi:456216), C10H12N5O10P2, charge -3, SMILES NC1=NC=NC2=C1N=CN2[C@@H]1O[C@H](COP(=O)([O-])OP(=O)([O-])[O-])[C@@H](O)[C@H]1O
- dihydrostreptomycin 6-phosphate (MNXM2517; chebi:57797), C21H43N7O15P, charge 1, SMILES C[NH2+][C@@H]1[C@H](O[C@H]2[C@H](O[C@H]3[C@H](O)[C@@H](OP(=O)([O-])[O-])[C@H](NC(N)=[NH2+])[C@@H](O)[C@@H]3NC(N)=[NH2+])O[C@@H](C)[C@]2(O)CO)O[C@@H](CO)[C@H](O)[C@H]1O
- ATP (MNXM3; chebi:30616), C10H12N5O13P3, charge -4, SMILES NC1=NC=NC2=C1N=CN2[C@@H]1O[C@H](COP(=O)([O-])OP(=O)([O-])OP(=O)([O-])[O-])[C@@H](O)[C@H]1O

The same reaction in each source database:
- KEGG: ATP + Dihydrostreptomycin 6-phosphate <=> ADP + Dihydrostreptomycin 3'alpha,6-bisphosphate
- Rhea: dihydrostreptomycin 6-phosphate + ATP = dihydrostreptomycin 3'alpha,6-bisphosphate + ADP + H(+)
- ModelSEED: ATP + Dihydrostreptomycin 6-phosphate = ADP + H+ + Dihydrostreptomycin 3'alpha,6-bisphosphate

Names: ATP:dihydrostreptomycin-6-phosphate 3'alpha-phosphotransferase; ATP:dihydrostreptomycin-6-P 3'alpha-phosphotransferase; R03395; dihydrostreptomycin 6-phosphate kinase (phosphorylating); dihydrostreptomycin-6-phosphate 3'alpha-kinase
EC numbers: 2.7.1.88 (dihydrostreptomycin-6-phosphate 3'alpha-kinase)
Source identifiers: KEGG R03395, Rhea 16281, ModelSEED rxn02436
MetaNetX MNXR197879
